CMP-3-deoxy-D-manno-octulosonate biosynthesis in Xanthomonas citri pv. citri (strain 306)

Class: Nucleotide-sugar biosynthesis

Sub-pathway: CMP-3-deoxy-D-manno-octulosonate from 3-deoxy-D-manno-octulosonate and CTP
Step 1 of 1: 3-deoxy-manno-octulosonate cytidylyltransferase, gene kdsB (XAC2089), UniProt Q8PKS3, EC 2.7.7.38
  3-deoxy-alpha-D-manno-oct-2-ulosonate + CTP = CMP-3-deoxy-beta-D-manno-octulosonate + diphosphate [RHEA:23448]
  Location: Cytoplasm
  Evidence for the pathway: by sequence model
